Organism: Homo sapiens

Subunits
B-Raf protein (B-raf, UniProt Q9NY11)
Mitogen-activated protein kinase kinase kinase 11 (MAP3K11, UniProt Q16584), EC 2.7.11.25. Activates the JUN N-terminal pathway. Required for serum-stimulated cell proliferation and for mitogen and cytokine activation of MAPK14 (p38), MAPK3 (ERK) and MAPK8 (JNK1). Plays a role in mitogen-stimulated phosphorylation and activation of BRAF, but does not phosphorylate BRAF directly. Influences microtubule organization during the cell cycle

Enzyme or complex: B-raf-MAP3K11 complex